Pathway: NAD(+) biosynthesis
Organism: Psychrobacter cryohalolentis (strain ATCC BAA-1226 / DSM 17306 / VKM B-2378 / K5)

Class: Cofactor biosynthesis

Sub-pathway: iminoaspartate from L-aspartate (dehydrogenase route)
Step 1 of 1: L-aspartate dehydrogenase, gene nadX (Pcryo_1256), UniProt Q1QBB6, EC 1.4.1.21
  L-aspartate + NADP(+) + H2O = oxaloacetate + NH4(+) + NADPH + H(+) [RHEA:11784]
  L-aspartate + NAD(+) + H2O = oxaloacetate + NH4(+) + NADH + H(+) [RHEA:11788]
  Evidence for the pathway: by sequence model
